Roles of HL and EL in supplying DHA to the brain
Potential role of hepatic lipase in the accretion of docosahexaenoic acid (DHA) by the brain. Dhavamani Sugasini, et al. Biochim Biophys Acta Mol Cell Biol Lipids. ;1866(10):159002-159002. PMC8325639, F8

Dietary DHA is absorbed mostly as TAG in the chylomicrons (CM), which pass through adipose tissue, heart, and muscle, before entering the liver as CM remnants. Free DHA released from CM remnants is incorporated into sn-2 position of PC by the Kennedy pathway. Part of the PC-DHA is hydrolyzed by HL, to generate LPC-DHA, which is secreted into plasma, bound to serum albumin, and taken by the brain through the Mfsd2a pathway. In addition to HL, EL may also generate LPC-DHA to some extent in the plasma, especially at the blood brain barrier. Under inflammatory conditions, the relative contribution of EL may be increased because HL is down-regulated during inflammation [], whereas EL is up-regulated [, ]. HL activity may also be decreased in carriers of apo E4, leading to decreased transport of DHA into the brain. This might contribute to the increased risk of Alzheimer’s disease in apo E4 carriers.

Candidate Mus musculus genes, from OCR of the figure and alias matching: hl, Cm, Apo, Mfsd2a
